Curated chemical-gene interactions, Comparative Toxicogenomics Database
Organism: Rattus norvegicus

The compound results in decreased activity of protein:
- Acaca (PMID 2892534)

Compound: 9-oxononanoic acid (MeSH C054931)
